# VGLL1
Organism: Homo sapiens
Identifier: Q99990
Protein name: Transcription cofactor vestigial-like protein 1

Regulation collected from pathway and interaction resources:
RPS6KA3 (Ribosomal protein S6 kinase alpha-3) inhibits VGLL1 [PhosphoSite, REACH, SIGNOR, Sparser; PMID 33069758]
Phosphorylation at Ser84 by RPS6KA3 [PhosphoSite, REACH, SIGNOR, Sparser; PMID 33069758]
Binding partners, no direction known: TEAD1 [HPRD, Lit-BM-17; PMID 10518497]; TEAD2 [HINT, HuRI; PMID 10518497]; TEAD3 [HINT, HPRD, IntAct; PMID 10518497, 20211142, 32296183]; TEAD4 [HINT, HPRD, HuRI; PMID 10518497]

Intercellular roles and location: intracellular